MNXR161259: Phospholipid: diacylglycerol acyltransferase (16:1(9Z)/20:5(5Z,8Z,11Z,14Z,17Z)/22:6(4Z,7Z,10Z,13Z,16Z,19Z))

Reaction: 1,2-Diacyl-sn-glycerol(16:1(9Z)/20:5(5Z,8Z,11Z,14Z,17Z)) + Phosphatidylethanolamine(14:0/22:6(4Z,7Z,10Z,13Z,16Z,19Z)) = Triacylglycerol (16:1(9Z)/20:5(5Z,8Z,11Z,14Z,17Z)/22:6(4Z,7Z,10Z,13Z,16Z,19Z)) + 1-tetradecanoyl-sn-glycero-3-phosphoethanolamine
Not balanced or not checked.
Compounds:
- 1,2-Diacyl-sn-glycerol(16:1(9Z)/20:5(5Z,8Z,11Z,14Z,17Z)) (MNXM1091529; biggM:12dgr1619Z205n3)
- Phosphatidylethanolamine(14:0/22:6(4Z,7Z,10Z,13Z,16Z,19Z)) (MNXM1093844; biggM:pe140226n3)
- Triacylglycerol (16:1(9Z)/20:5(5Z,8Z,11Z,14Z,17Z)/22:6(4Z,7Z,10Z,13Z,16Z,19Z)) (MNXM1094211; biggM:tag1619Z205n3226n3)
- 1-tetradecanoyl-sn-glycero-3-phosphoethanolamine (MNXM1369092; chebi:84299), C19H40NO7P, charge 0, SMILES CCCCCCCCCCCCCC(=O)OC[C@@H](O)COP(=O)([O-])OCC[NH3+]

The same reaction in each source database:
- BiGG PLDAGAT_HDE_EPA_DHA_PE_9_c (Phospholipid: diacylglycerol acyltransferase (16:1(9Z)/20:5(5Z,8Z,11Z,14Z,17Z)/22:6(4Z,7Z,10Z,13Z,16Z,19Z))): 1-Acyl-sn-glycero-3-phosphoethanolamine (n-C14:0) + Triacylglycerol (16:1(9Z)/20:5(5Z,8Z,11Z,14Z,17Z)/22:6(4Z,7Z,10Z,13Z,16Z,19Z)) = 1,2-Diacyl-sn-glycerol(16:1(9Z)/20:5(5Z,8Z,11Z,14Z,17Z)) + Phosphatidylethanolamine(14:0/22:6(4Z,7Z,10Z,13Z,16Z,19Z))
